kctd12.2 (ZFIN:ZDB-GENE-060117-4)
Organism: Danio rerio
Type: Gene Ontology causal activity model

Annotated activities:
- kctd12.2 acts causally upstream of or within habenula development [mutant phenotype: PMID 21734278]
- kctd12.2 acts causally upstream of or within regulation of dendrite morphogenesis [mutant phenotype: PMID 21734278]